# Ac-Phe-Trp-Ala-His(τBZL)-Nip-Gly-Arg-NH2
Type: peptide

Targets:
1. BB3 receptor [BRS3] (agonist, full agonist; pIC50 6.2-7.3; human; PMID 20438784, 18006692)
2. BB3 receptor [BRS3] (agonist, full agonist; pEC50 6.4-8.2; human; PMID 15635635, 20438784, 18006692)